Pathway figure: The transcriptomic response of A
Paper: The capacity of Aspergillus niger to sense and respond to cell wall stress requires at least three transcription factors: RlmA, MsnA and CrzA. Markus RM Fiedler, et al. Fungal Biol Biotechnol. 2014;1:5. PMC5598236, F1

Caption: The transcriptomic response of A. niger towards aureobasidin A. (A) Sphingolipid synthesis pathway and the site of action of aureobasidin A (AbaA). (B) Selected aureobasidin A responsive genes clustered into different functional categories (based on Additional file ).
